Curated chemical-gene interactions, Comparative Toxicogenomics Database
Organism: Rattus norvegicus

Interactions in context:
- the compound inhibits the reaction [manganese(III) acetate dihydrate results in increased expression of AQP4 protein] (PMID 20648640)
- the compound inhibits the reaction [Particulate Matter results in decreased expression of BCL2 protein] (PMID 26472149)
- the compound inhibits the reaction [bisphenol A results in increased expression of and results in increased activity of CYP19A1 protein] (PMID 20096755)
- [[Oxygen deficiency co-treated with Blood Glucose deficiency] results in increased susceptibility to the compound] which results in decreased expression of DNM1L protein (PMID 26116440)
- the compound inhibits the reaction [Smoke results in increased expression of EDNRB mRNA] (PMID 18718921)
- the compound inhibits the reaction [Smoke results in increased expression of EDNRB protein] (PMID 18718921)
- [[Oxygen deficiency co-treated with Blood Glucose deficiency] results in increased susceptibility to the compound] which results in increased phosphorylation of GSK3B protein (PMID 26116440)
- [[Oxygen deficiency co-treated with Blood Glucose deficiency] results in increased susceptibility to the compound] which results in increased phosphorylation of MAPK1 protein (PMID 26116440)
- [[Oxygen deficiency co-treated with Blood Glucose deficiency] results in increased susceptibility to the compound] which results in increased phosphorylation of MAPK3 protein (PMID 26116440)
- [[Oxygen deficiency co-treated with Blood Glucose deficiency] results in increased susceptibility to the compound] which results in decreased expression of MFF protein (PMID 26116440)
- the compound inhibits the reaction [25-hydroxyprotopanaxadiol results in increased phosphorylation of PPARG protein] (PMID 33676887)
- the compound inhibits the reaction [25-hydroxyprotopanaxadiol results in increased phosphorylation of PPARGC1A protein] (PMID 33676887)
- [[Oxygen deficiency co-treated with Blood Glucose deficiency] results in increased susceptibility to the compound] which results in increased expression of SQSTM1 protein (PMID 26116440)

Effects on cell and tissue processes:
- the compound inhibits the reaction [2,2'-dipyridyl disulfide results in increased apoptotic process], in Embryonic Structures, Prosencephalon, Neurons, Cells, Cultured (PMID 11331359)
- the compound inhibits the reaction [Particulate Matter results in increased apoptotic process], in Heart, Cell Line (PMID 26472149)
- the compound inhibits the reaction [[isoquercitrin affects glucose import] which results in increased uptake of Deoxyglucose], in Muscle, Skeletal (PMID 32692981)
- the compound results in increased negative regulation of mitophagy, in Cerebral Cortex, Mitochondria (PMID 26116440)
- the compound inhibits the reaction [bisphenol A results in increased positive regulation of calcium ion import across plasma membrane], in Testis (PMID 29476780)

Compound: SB 239063 (MeSH C406525)
